Reaction: NADH + H(+) + Bacteriochlorophyllide a = 3-Hydroxyethylbacteriochlorophyllide a + NAD(+)
Mass and charge balanced.
Compounds:
- NADH (MNXM10; chebi:57945), C21H27N7O14P2, charge -2, SMILES NC(=O)C1=CN([C@@H]2O[C@H](COP(=O)([O-])OP(=O)([O-])OC[C@H]3O[C@@H](N4C=NC5=C4N=CN=C5N)[C@H](O)[C@@H]3O)[C@@H](O)[C@H]2O)C=CC1
- H(+) (MNXM1; mnx:PROTON), H, charge 1, SMILES [H+]
- Bacteriochlorophyllide a (MNXM726543; keggC:C18155), C35H36MgN4O6, charge 0, SMILES CCC1C2=N/C(=C\C3=C(C(C)=O)C(C)=C4/C=C5\N=C(C6=C7C(=C(C)/C(=C/2)N7[Mg]N43)C(=O)[C@@H]6C(=O)OC)[C@@H](CCC(=O)O)[C@@H]5C)C1C
- 3-Hydroxyethylbacteriochlorophyllide a (MNXM740451; keggC:C18153), C35H38MgN4O6, charge 0, SMILES CCC1C2=N/C(=C\C3=C(C(C)O)C(C)=C4/C=C5\N=C(C6=C7C(=C(C)/C(=C/2)N7[Mg]N43)C(=O)[C@@H]6C(=O)OC)[C@@H](CCC(=O)O)[C@@H]5C)C1C
- NAD(+) (MNXM8; chebi:57540), C21H26N7O14P2, charge -1, SMILES NC(=O)C1=CC=C[N+]([C@@H]2O[C@H](COP(=O)([O-])OP(=O)([O-])OC[C@H]3O[C@@H](N4C=NC5=C4N=CN=C5N)[C@H](O)[C@@H]3O)[C@@H](O)[C@H]2O)=C1

The same reaction in each source database:
- KEGG: 3-Hydroxyethylbacteriochlorophyllide a + NAD+ <=> Bacteriochlorophyllide a + NADH + H+

Names: 3-deacetyl-3-(1-hydroxyethyl)bacteriochlorophyllide-a:NAD+ oxidoreductase (bacteriochlorophyllide a-forming); bacteriochlorophyllide-a dehydrogenase
EC numbers: 1.1.1.396 (bacteriochlorophyllide-a dehydrogenase)
Source identifiers: KEGG R09055
MetaNetX MNXR112507
